Pathway figure: Candidates of miRNA-based therapy against perinatal hypoxic-ischemic brain injury
Paper: Emerging Roles of miRNAs in Brain Development and Perinatal Brain Injury. Kenta Hyeon Tae Cho, et al. Front Physiol. 2019;10:227. PMC6447777, FIGURE 2
Text mining of the figure suggests these Homo sapiens genes: TLR4, IRAK4, SRF, RHOA, MIR133B, PTEN, REST, JAG1, PTGDR, FGF2, MSC

Caption: Potential candidates of miRNA-based therapy against perinatal hypoxic-ischemic brain injury. Listed are miRNAs and their downstream targets supporting potentially beneficial outcomes after perinatal hypoxic-ischemic brain injury. Supporting citations are reviewed in text and summarised below. In-vitro evidence: Downregulation of miR-9 and miR-200b mediates serum response factor (SRF) induced oligodendrocyte progenitor cell (OPC) differentiation (). miR-29c (Yi Zhang et al., 2015) and miR-17-92 cluster () attenuates the inhibitory effect of chondroitin sulphate proteoglycans (CSPG) on axonal regrowth by stimulating ras homolog family member A (RhoA) and phosphate and tensin homolog (PTEN) protein levels. miR-592 attenuates the activation of pro-apoptotic signalling and neuronal death by targeting the prostaglandin D2 receptor (PTGDR) and neurotrophin receptor (NTR) p75 (; ). In-vivo evidence: miR-27a reduces TLR4-mediated inflammation (Li et al., 2015). Downregulation of miR-15a expression promote vasculogenesis by stimulating neurotrophic factors, fibroblast growth factor 2 (FGF2) and vascular endothelial growth factor (VEGF) (), which can further support late stage oligodendrocyte (OL) proliferation/migration () and neural progenitor cell (NPC) differentiation/proliferation (), respectively. Mesenchymal stem cell (MSC) derived exosomal transfer of miR-133b enhanced neurite outgrowth by inhibiting connective tissue growth factor (CTGF) and RhoA expression (, ). Exosome mediated neuronal delivery of miR-124 induces neurogenesis () speculatively via Usp14-dependent REST degradation () and inhibition of the JAG/Notch signalling pathway ().
